Type: protein
Organism: Homo sapiens

Targets:
- [this protein] up-regulates the activity of LAMTOR5 by binding. PMID 22740693
- [this protein] up-regulates the activity of IFNG by transcriptional regulation (indirect). PMID 32226303
- [this protein] increases the expression of PRF1 by transcriptional regulation (indirect). PMID 12372421
- [this protein] increases the expression of S100A4 by transcriptional regulation (indirect). PMID 22740693

Regulator: STAT4
Identifier: Q14765
Protein name: Signal transducer and activator of transcription 4